Glg1 (MGI:MGI:104967)
Organism: Mus musculus
Type: Gene Ontology causal activity model

Annotated activities:
- Glg1 acts causally upstream of or within bone morphogenesis [mutant phenotype: PMID 20530870]
- Glg1 acts causally upstream of or within regulation of chondrocyte differentiation (occurs in epiphyseal plate) [mutant phenotype: PMID 20530870]
- Glg1 acts causally upstream of or within negative regulation of protein processing [genetic interaction, mutant phenotype: PMID 20530870]
- Glg1 acts causally upstream of or within negative regulation of transforming growth factor beta receptor signaling pathway [mutant phenotype: PMID 20530870]
- Glg1 acts causally upstream of or within regulation of chondrocyte differentiation (occurs in femur) [mutant phenotype: PMID 20530870]
Other statements:
- Glg1 (located in Golgi apparatus (part of cartilage)) [direct assay: PMID 20530870]
- Glg1 (located in Golgi apparatus (part of fibroblast)) [direct assay: PMID 20530870]
- Glg1 (located in Golgi membrane) [direct assay: PMID 9034150]
- Glg1 (located in extracellular matrix) [direct assay: PMID 20530870]